# GRAS_GENE_FAMILY

Organism: Arabidopsis thaliana
Source: PlantGSEA

GRAS Gene Family

Genes (32):
AT1G07520, AT1G63100, AT2G29060, AT2G37650, AT3G13840, AT3G46600, AT3G49950, AT3G50650, AT4G08250, AT5G41920, AT5G59450, AT5G66770, GAI, HAM1, HAM2, HAM3, HAM4, LAS, PAT1, RGA1, RGL1, RGL2, RGL3, SCL1, SCL13,
SCL14, SCL21, SCL3, SCL5, SCL8, SCR, SHR

Collection: other
